Cefazolin
Rattus norvegicus, Comparative Toxicogenomics Database, MeSH D002437

Interactions in context:
- Cefazolin binds to and results in decreased activity of SLC25A20 protein (PMID 18452908)
- Cefazolin inhibits the reaction [SLC25A20 protein results in increased transport of Carnitine] (PMID 18452908)

Effects on cell and tissue processes:
- Cefazolin results in decreased xenobiotic transport across blood-brain barrier, in Blood-Brain Barrier (PMID 2117062)
- [Cefazolin results in decreased xenobiotic transport across blood-brain barrier] which results in decreased transport of Acetic Acid, in Blood-Brain Barrier (PMID 2117062)
- [Cefazolin results in decreased xenobiotic transport across blood-brain barrier] which results in decreased transport of Salicylic Acid, in Blood-Brain Barrier (PMID 2117062)
